Data on one enzyme class from the literature (BRENDA) (part 4 of 4)
Reaction: Exonucleolytic cleavage in the 3'- to 5'- direction to yield nucleoside 5'-phosphates

Organism:
- K-12; Escherichia coli [Feschenko 2003]

Enzyme: EC 3.1.11.1: exodeoxyribonuclease I.
Names used:
- EXO1 belongs to the RAD2 family nucleases, FEN1 (Flap endonuclease 1) and EXO1 (exonuclease 1); Homo sapiens [Vallur 2010a]
- Exo1 is a member of the 5' structure-specific nuclease family of exonucleases and endonucleases that includes FEN-1, XPG, and GEN1; Homo sapiens [Orans 2011]
- Exo1 is a member of the Rad2 protein family; Saccharomyces cerevisiae [Keelagher 2011]
- exonuclease 1 is a member of the RAD2 family of structure-specific nucleases; Homo sapiens [Vallur 2010b]
- 3'->5'exonuclease; Bacillus subtilis [Redrejo-Rodriguez 2016]
- 3'-to-5' exonuclease; Human alphaherpesvirus 1 [Lawler 2018]
- 3050 ssExo; Thermus thermophilus [Shimada 2010]
- DNA polymerase D; Pyrococcus horikoshii [Tang 2004]
- DNA polymerase I; Pyrococcus furiosus [Komori 2000]
- Exo I; Homo sapiens, Escherichia coli [Werner 2005, Yang 2008]
- Exo1; Saccharomyces cerevisiae, Homo sapiens, Mus musculus, Escherichia coli [Cotta-Ramusino 2005, Nakada 2004, Tran 2007, Zhu 2008, Segurado 2008, Dherin 2009, Vallur 2008, Nimonkar 2008, Klapacz 2009, Orans 2011, Nakai 2011, Keelagher 2011, Liberti 2011, Eid 2010, Vallur 2010a, Bahmed 2011, Vallur 2010b, Sertic 2011, Korada 2013, Keijzers 2015, Keijzers 2016, Goellner 2015, Keijzers 2018, Wang 2018]
- EXO1b; Homo sapiens [El-Shemerly 2005]
- ExoA; Bacillus subtilis [Redrejo-Rodriguez 2016]
- ExoI; Escherichia coli, Homo sapiens, Escherichia coli K-12 [Viswanathan 2001, Breyer 2000, Feschenko 2003, Burdett 2001, Surtees 2004, Busam 2008, Hersh 2006, Ramirez-Santos 2009, Lu 2008]
- exonuclease 1; Saccharomyces cerevisiae, Homo sapiens, Mus musculus, Escherichia coli [Cotta-Ramusino 2005, Nakada 2004, El-Shemerly 2008, Zhu 2008, Vallur 2008, Nimonkar 2008, Klapacz 2009, Orans 2011, Nakai 2011, Liberti 2011, Eid 2010, Vallur 2010a, Bahmed 2011, Vallur 2010b, Sertic 2011, Korada 2013, Keijzers 2015, Keijzers 2016, Goellner 2015, Keijzers 2018, Wang 2018]
- exonuclease 1b; Homo sapiens [El-Shemerly 2005]
- exonuclease I; Homo sapiens, Escherichia coli, Saccharomyces cerevisiae [Werner 2005, Surtees 2004, Busam 2008, Misra 2006, Yao 2007, Yang 2008, Wang 2008, Dherin 2009, Lu 2008, Keelagher 2011]
- exonuxlease 1; Mus musculus [Bardwell 2004]
- hEXO1; Homo sapiens [El-Shemerly 2008]
- OsEXO1; Oryza sativa [Furukawa 2008]
- PF2046; Pyrococcus furiosus [Tori 2013]
- PfuExo I; Pyrococcus furiosus [Tori 2013]
- PhoExo I; Pyrococcus horikoshii [Miyazono 2014]
- phosphodiesterase; Escherichia coli [Lehman 1966, Lehman 1964]
- Pol (catalytic subunit of Herpes simplex virus 1 DNA polymerase); Human alphaherpesvirus 1 [Lawler 2018]
- Pol BI; Pyrococcus furiosus [Komori 2000]
- POlB1; Saccharolobus solfataricus [Lou 2003]
- polD; Pyrococcus horikoshii [Tang 2004]
- SbcB15; Escherichia coli K-12 [Ramirez-Santos 2009]
- single-strand DNA 3'-5' exonuclease; Escherichia coli K-12 [Ramirez-Santos 2009]
- single-strand-specific 3'-5' exonuclease; Pyrococcus horikoshii [Miyazono 2014]
- single-stranded DNA-specific 3'-5' exonuclease I; Thermus thermophilus [Shimada 2010]
- Sso polB1; Saccharolobus solfataricus [Lou 2004]
- SSO0552 (locus name); Saccharolobus solfataricus [Lou 2003]
- tthb178; Thermus thermophilus [Shimada 2010]
- WRN; Homo sapiens [Surtees 2004]

References:
[Lehman 1966] Lehman, I.R. Exonuclease I (phosphodiesterase) (I) from Escherichia coli (1966), Procedures in Nucleic Acid Research (Cantoni, G. L. , Davies, D. R. , eds. ), , 203-211.
[Lehman 1964] Lehman, I.R.; Nussbaum, A.L. The deoxyribonucleases of Escherichia coli. V. On the specificity of exonuclease I (phosphodiesterase) (1964), J. Biol. Chem., 239, 2628-2636.
[Viswanathan 2001] Viswanathan, M.; Burdett, V.; Baitinger, C.; Modrich, P.; Lovett, S.T. Redundant exonuclease involvement in Escherichia coli methyl-directed mismatch repair (2001), J. Biol. Chem., 276, 31053-31058.
[Breyer 2000] Breyer, W.A.; Matthews, B.W. Structure of Escherichia coli exonuclease I suggests how processivity is achieved (2000), Nat. Struct. Biol., 7, 1125-1128.
[Feschenko 2003] Feschenko, V.V.; Rajman, L.A.; Lovett, S.T. Stabilization of perfect and imperfect tandem repeats by single-strand DNA exonucleases (2003), Proc. Natl. Acad. Sci. USA, 100, 1134-1139.
[Burdett 2001] Burdett, V.; Baitinger, C.; Viswanathan, M.; Lovett, S.T.; Modrich, P. In vivo requirement for RecJ, ExoVII, ExoI, and ExoX in methyl-directed mismatch repair (2001), Proc. Natl. Acad. Sci. USA, 98, 6765-6770.
[Werner 2005] Werner, J.H.; Cai, H.; Keller, R.A.; Goodwin, P.M. Exonuclease I hydrolyzes DNA with a distribution of rates (2005), Biophys. J., 88, 1403-1412.
[El-Shemerly 2005] El-Shemerly, M.; Janscak, P.; Hess, D.; Jiricny, J.; Ferrari, S. Degradation of human exonuclease 1b upon DNA synthesis inhibition (2005), Cancer Res., 65, 3604-3609.
[Surtees 2004] Surtees, J.A.; Alani, E. Replication factors license exonuclease I in mismatch repair (2004), Mol. Cell, 15, 164-166.
[Cotta-Ramusino 2005] Cotta-Ramusino, C.; Fachinetti, D.; Lucca, C.; Doksani, Y.; Lopes, M.; Sogo, J.; Foiani, M. Exo1 processes stalled replication forks and counteracts fork reversal in checkpoint-defective cells (2005), Mol. Cell, 17, 153-159.
[Nakada 2004] Nakada, D.; Hirano, Y.; Sugimoto, K. Requirement of the Mre11 complex and exonuclease 1 for activation of the Mec1 signaling pathway (2004), Mol. Cell. Biol., 24, 10016-10025.
[Bardwell 2004] Bardwell, P.D.; Woo, C.J.; Wei, K.; Li, Z.; Martin, A.; Sack, S.Z.; Parris, T.; Edelmann, W.; Scharff, M.D. Altered somatic hypermutation and reduced class-switch recombination in exonuclease 1-mutant mice (2004), Nat. Immunol., 5, 224-229.
[Busam 2008] Busam, R.D. Structure of Escherichia coli exonuclease I in complex with thymidine 5-monophosphate (2008), Acta Crystallogr. Sect. D, 64, 206-210.
[Tran 2007] Tran, P.T.; Fey, J.P.; Erdeniz, N.; Gellon, L.; Boiteux, S.; Liskay, R.M. A mutation in EXO1 defines separable roles in DNA mismatch repair and post-replication repair (2007), DNA Repair, 6, 1572-1583.
[Hersh 2006] Hersh, M.N.; Morales, L.D.; Ross, K.J.; Rosenberg, S.M. Single-strand-specific exonucleases prevent frameshift mutagenesis by suppressing SOS induction and the action of DinB/DNA polymerase IV in growing cells (2006), J. Bacteriol., 188, 2336-2342.
[Misra 2006] Misra, H.S.; Khairnar, N.P.; Kota, S.; Shrivastava, S.; Joshi, V.P.; Apte, S.K. An exonuclease I-sensitive DNA repair pathway in Deinococcus radiodurans: a major determinant of radiation resistance (2006), Mol. Microbiol., 59, 1308-1316.
[Yao 2007] Yao, Y.; Wang, Q.; Hao, Y.; Tan, Z. An exonuclease I hydrolysis assay for evaluating G-quadruplex stabilization by small molecules (2007), Nucleic Acids Res., 35, e68/1-e68/9.
[El-Shemerly 2008] El-Shemerly, M.; Hess, D.; Pyakurel, A.K.; Moselhy, S.; Ferrari, S. ATR-dependent pathways control hEXO1 stability in response to stalled forks (2008), Nucleic Acids Res., 36, 511-519.
[Furukawa 2008] Furukawa, T.; Imamura, T.; Kitamoto, H.K.; Shimada, H. Rice exonuclease-1 homologue, OsEXO1, that interacts with DNA polymerase lambda and RPA subunit proteins, is involved in cell proliferation (2008), Plant Mol. Biol., 66, 519-531.
[Ramirez-Santos 2009] Ramirez-Santos, J.; Garcia-Mata, V.; Poggio, S.; Camarena, L.; Gomez-Eichelmann, M.C. Role of single-strand DNA 3-5 exonuclease ExoI and nuclease SbcCD in stationary-phase mutation in Escherichia coli K-12 (2009), Arch. Microbiol., 191, 185-190.
[Yang 2008] Yang, X.; Meng, X.; Li, B.; Chen, Z.; Zhao, D.; Tan, X.; Yu, Q. Inhibition of in vitro amplification of targeted DNA fragment and activity of exonuclease I by a fullerene-oligonucleotide conjugate (2008), Biologicals, 36, 223-226.
[Wang 2008] Wang, M.; Adikane, H.V.; Duhamel, J.; Chen, P. Protection of oligodeoxynucleotides against nuclease degradation through association with self-assembling peptides (2008), Biomaterials, 29, 1099-1108.
[Zhu 2008] Zhu, Z.; Chung, W.H.; Shim, E.Y.; Lee, S.E.; Ira, G. Sgs1 helicase and two nucleases Dna2 and Exo1 resect DNA double-strand break ends (2008), Cell, 134, 981-994.
[Segurado 2008] Segurado, M.; Diffley, J.F. Separate roles for the DNA damage checkpoint protein kinases in stabilizing DNA replication forks (2008), Genes Dev., 22, 1816-1827.
[Dherin 2009] Dherin, C.; Gueneau, E.; Francin, M.; Nunez, M.; Miron, S.; Liberti, S.E.; Rasmussen, L.J.; Zinn-Justin, S.; Gilquin, B.; Charbonnier, J.B.; Boiteux, S. Characterization of a highly conserved binding site of Mlh1 required for exonuclease I-dependent mismatch repair (2009), Mol. Cell. Biol., 29, 907-918.
[Vallur 2008] Vallur, A.C.; Maizels, N. Activities of human exonuclease 1 that promote cleavage of transcribed immunoglobulin switch regions (2008), Proc. Natl. Acad. Sci. USA, 105, 16508-16512.
[Nimonkar 2008] Nimonkar, A.V.; Ozsoy, A.Z.; Genschel, J.; Modrich, P.; Kowalczykowski, S.C. Human exonuclease 1 and BLM helicase interact to resect DNA and initiate DNA repair (2008), Proc. Natl. Acad. Sci. USA, 105, 16906-16911.
[Lu 2008] Lu, D.; Keck, J.L. Structural basis of Escherichia coli single-stranded DNA-binding protein stimulation of exonuclease I (2008), Proc. Natl. Acad. Sci. USA, 105, 9169-9174.
[Klapacz 2009] Klapacz, J.; Meira, L.B.; Luchetti, D.G.; Calvo, J.A.; Bronson, R.T.; Edelmann, W.; Samson, L.D. O6-methylguanine-induced cell death involves exonuclease 1 as well as DNA mismatch recognition in vivo (2009), Proc. Natl. Acad. Sci. USA, 106, 576-581.
[Shimada 2010] Shimada, A.; Masui, R.; Nakagawa, N.; Takahata, Y.; Kim, K.; Kuramitsu, S.; Fukui, K. A novel single-stranded DNA-specific 3'-5' exonuclease, Thermus thermophilus exonuclease I, is involved in several DNA repair pathways (2010), Nucleic Acids Res., 38, 5692-5705.
[Orans 2011] Orans, J.; McSweeney, E.A.; Iyer, R.R.; Hast, M.A.; Hellinga, H.W.; Modrich, P.; Beese, L.S. Structures of human exonuclease 1 DNA complexes suggest a unified mechanism for nuclease family (2011), Cell, 145, 212-223.
[Nakai 2011] Nakai, W.; Westmoreland, J.; Yeh, E.; Bloom, K.; Resnick, M.A. Chromosome integrity at a double-strand break requires exonuclease 1 and MRX (2011), DNA Repair, 10, 102-110.
[Keelagher 2011] Keelagher, R.E.; Cotton, V.E.; Goldman, A.S.; Borts, R.H. Separable roles for exonuclease I in meiotic DNA double-strand break repair (2011), DNA Repair, 10, 126-137.
[Liberti 2011] Liberti, S.E.; Andersen, S.D.; Wang, J.; May, A.; Miron, S.; Perderiset, M.; Keijzers, G.; Nielsen, F.C.; Charbonnier, J.B.; Bohr, V.A.; Rasmussen, L.J. Bi-directional routing of DNA mismatch repair protein human exonuclease 1 to replication foci and DNA double strand breaks (2011), DNA Repair, 10, 73-86.
[Eid 2010] Eid, W.; Steger, M.; El-Shemerly, M.; Ferretti, L.P.; Pena-Diaz, J.; Koenig, C.; Valtorta, E.; Sartori, A.A.; Ferrari, S. DNA end resection by CtIP and exonuclease 1 prevents genomic instability (2010), EMBO Rep., 11, 962-968.
[Vallur 2010a] Vallur, A.C.; Maizels, N. Complementary roles for exonuclease 1 and Flap endonuclease 1 in maintenance of triplet repeats (2010), J. Biol. Chem., 285, 28514-28519.
[Bahmed 2011] Bahmed, K.; Seth, A.; Nitiss, K.C.; Nitiss, J.L. End-processing during non-homologous end-joining: a role for exonuclease 1 (2011), Nucleic Acids Res., 39, 970-978.
[Vallur 2010b] Vallur, A.C.; Maizels, N. Distinct activities of exonuclease 1 and flap endonuclease 1 at telomeric g4 DNA (2010), PLoS ONE, 5, e8908.
[Sertic 2011] Sertic, S.; Pizzi, S.; Cloney, R.; Lehmann, A.R.; Marini, F.; Plevani, P.; Muzi-Falconi, M. Human exonuclease 1 connects nucleotide excision repair (NER) processing with checkpoint activation in response to UV irradiation (2011), Proc. Natl. Acad. Sci. USA, 108, 13647-13652.
[Lou 2004] Lou, H.; Duan, Z.; Sun, T.; Huang, L. Cleavage of double-stranded DNA by the intrinsic 3-5 exonuclease activity of DNA polymerase B1 from the hyperthermophilic archaeon Sulfolobus solfataricus at high temperature (2004), FEMS Microbiol. Lett., 231, 111-117.
[Tori 2013] Tori, K.; Ishino, S.; Kiyonari, S.; Tahara, S.; Ishino, Y. A novel single-strand specific 3'-5' exonuclease found in the hyperthermophilic archaeon, Pyrococcus furiosus (2013), PLoS One, 8, e58497.
[Komori 2000] Komori, K.; Ishino, Y. Functional interdependence of DNA polymerizing and 3-->5 exonucleolytic activities in Pyrococcus furiosus DNA polymerase I (2000), Protein Eng., 13, 41-47.
[Lou 2003] Lou, H.; Duan, Z.; Huo, X.; Huang, L. Modulation of hyperthermophilic DNA polymerase activity by archaeal chromatin proteins (2003), J. Biol. Chem., 279, 127-132.
[Miyazono 2014] Miyazono, K.I.; Tsutsumi, K.; Ishino, Y.; Tanokura, M. Expression, high-pressure refolding, purification, crystallization and preliminary X-ray analysis of a novel single-strand-specific 3'-5' exonuclease PhoExo I from Pyrococcus horikoshii OT3 (2014), Acta Crystallogr. Sect. F, 70, 1076-1079.
[Korada 2013] Korada, S.K.; Johns, T.D.; Smith, C.E.; Jones, N.D.; McCabe, K.A.; Bell, C.E. Crystal structures of Escherichia coli exonuclease I in complex with single-stranded DNA provide insights into the mechanism of processive digestion (2013), Nucleic Acids Res., 41, 5887-5897.
[Tang 2004] Tang, X.; Shen, Y.; Matsui, E.; Matsui, I. Domain topology of the DNA polymerase D complex from a hyperthermophilic archaeon Pyrococcus horikoshii (2004), Biochemistry, 43, 11818-11827 .
[Redrejo-Rodriguez 2016] Redrejo-Rodriguez, M.; Vigouroux, A.; Mursalimov, A.; Grin, I.; Alili, D.; Koshenov, Z.; Akishev, Z.; Maksimenko, A.; Bissenbaev, A.; Matkarimov, B.; Saparbaev, M.; Ishchenko, A.; Morera, S. Structural comparison of AP endonucleases from the exonuclease III family reveals new amino acid residues in human AP endonuclease 1 that are involved in incision of damaged DNA (2016), Biochimie, 128-129, 20-33 .
[Keijzers 2015] Keijzers, G.; Bohr, V.A.; Rasmussen, L.J. Human exonuclease 1 (EXO1) activity characterization and its function on flap structures (2015), Biosci. Rep., 35, e00206 .
[Keijzers 2016] Keijzers, G.; Liu, D.; Rasmussen, L. Exonuclease 1 and its versatile roles in DNA repair (2016), Crit. Rev. Biochem. Mol. Biol., 51, 440-451 .
[Goellner 2015] Goellner, E.M.; Putnam, C.D.; Kolodner, R.D. Exonuclease 1-dependent and independent mismatch repair (2015), DNA Repair, 32, 24-32 .
[Keijzers 2018] Keijzers, G.; Bakula, D.; Petr, M.A.; Madsen, N.G.K.; Teklu, A.; Mkrtchyan, G.; Osborne, B.; Scheibye-Knudsen, M. Human exonuclease 1 (EXO1) regulatory functions in DNA replication with putative roles in cancer (2018), Int. J. Mol. Sci., 20, E74 .
[Wang 2018] Wang, W.; Daley, J.M.; Kwon, Y.; Xue, X.; Krasner, D.S.; Miller, A.S.; Nguyen, K.A.; Williamson, E.A.; Shim, E.Y.; Lee, S.E.; Hromas, R.; Sung, P. A DNA nick at Ku-blocked double-strand break ends serves as an entry site for exonuclease 1 (Exo1) or Sgs1-Dna2 in long-range DNA end resection (2018), J. Biol. Chem., 293, 17061-17069 .
[Lawler 2018] Lawler, J.L.; Mukherjee, P.; Coen, D.M. Herpes simplex virus 1 DNA polymerase RNase H activity acts in a 3'-to-5' direction and is dependent on the 3'-to-5' exonuclease active site (2018), J. Virol., 92, e01813-17 .